Source: MetaCyc pathway diagram

Processes:
1. FADH2 + trp + chloride + O2 => FAD + 2 H2O + 7-chloro-L-tryptophan
   catalysed by: PrnA; RebH
2. 7-chloro-L-tryptophan + O2 => hydrogen peroxide + 3-(7-chloroindol-3-yl)-2-iminopropanoate + H+
   catalysed by: RebO
3. hydrogen peroxide + 2 3-(7-chloroindol-3-yl)-2-iminopropanoate => 3,4-bis(7-chloro-1H-indol-3-yl)-2,5-diiminohexanedioate + 2 H2O
   catalysed by: RebD
4. 3,4-bis(7-chloro-1H-indol-3-yl)-2,5-diiminohexanedioate + H+ => ammonium + dichlorochromopyrrolate
5. 6 H+ + 4 NADH + 4 O2 + dichlorochromopyrrolate => 2 CO2 + dichloro-arcyriaflavin A + 6 H2O + 4 NAD+
   catalysed by: RebP; RebC
6. D-glucopyranose + dichloro-arcyriaflavin A => H2O + 4'-O-demethylrebeccamycin
   catalysed by: RebG
7. SAM + 4'-O-demethylrebeccamycin => rebeccamycin + SAH + H+
   catalysed by: RebM

Pathway name: rebeccamycin biosynthesis

Identifier: PWY-6324
